Reaction: ATP + myo-Inositol hexakisphosphate <-> ADP + Diphospho-myo-inositol pentakisphosphate (SABIO-RK)

Homo sapiens: inositol-hexakisphosphate kinase (EC 2.7.4.21).
  - myo-Inositol hexakisphosphate + ATP => Diphospho-myo-inositol pentakisphosphate + ADP; rate law Michaelis-Menten; recombinant; pH 6.2, 37 °C; concentration(myo-Inositol hexakisphosphate) 5e-08 to 2e-05 M, kcat/Km(myo-Inositol hexakisphosphate) 880 M^-1 s^-1, Km(myo-Inositol hexakisphosphate) 1.2e-07 M, kcat 0.00011 s^-1, concentration(ATP) 0.001 M, Vmax 5e-10 mol s^-1 g^-1
  - ATP + myo-Inositol hexakisphosphate => Diphospho-myo-inositol pentakisphosphate + ADP; rate law Michaelis-Menten; recombinant; pH 6.2, 37 °C; Km(myo-Inositol hexakisphosphate) 1.3e-07 M, Vmax 6.5e-09 mol s^-1 g^-1, kcat 0.00106 s^-1, concentration(myo-Inositol hexakisphosphate) 5e-08 to 2e-05 M, concentration(ATP) 0.001 M, kcat/Km(myo-Inositol hexakisphosphate) 8000 M^-1 s^-1
  - ATP + myo-Inositol hexakisphosphate => ADP + Diphospho-myo-inositol pentakisphosphate; rate law Michaelis-Menten; recombinant; pH 6.2, 37 °C; concentration(myo-Inositol hexakisphosphate) 5e-08 to 2e-05 M, kcat 0.0005 s^-1, Km(myo-Inositol hexakisphosphate) 1.22e-07 M, Vmax 7e-09 mol s^-1 g^-1, kcat/Km(myo-Inositol hexakisphosphate) 4100 M^-1 s^-1, concentration(ATP) 0.001 M
Mus musculus: inositol-hexakisphosphate kinase (EC 2.7.4.21).
  - ATP + myo-Inositol hexakisphosphate => Diphospho-myo-inositol pentakisphosphate + ADP; rate law Michaelis-Menten; recombinant; pH 6.2, 37 °C; concentration(myo-Inositol hexakisphosphate) 5e-08 to 2e-05 M, kcat/Km(myo-Inositol hexakisphosphate) 2.34e+04 M^-1 s^-1, concentration(ATP) 0.001 M, kcat 0.0053 s^-1, Km(myo-Inositol hexakisphosphate) 2.3e-07 M, Vmax 2.833e-08 mol s^-1 g^-1